Phosphatidylinositol signaling system - general in Dolosigranulum pigrum
Subsystem of iDPM21RW: Model of Dolosigranulum pigrum 83VPs KB5 (BioModels MODEL2012220003), a genome-scale metabolic model of Dolosigranulum pigrum. It holds 1 reaction and 1 gene.

- H2O + 1D-myo-Inositol 1-phosphate -> Myo-Inositol + Phosphate in the cytosol. Myo-inositol 1-phosphatase (EC 3.1.3.25), encoded by WP_111950215.1.